Organism: Homo sapiens
Source: PhosphoSitePlus regulatory sites

Modified sites with a known effect (2):
- S1235 phosphorylation: MSSVAEIsSHMRESF | process: cytoskeletal reorganization | note: important for spindle formation and centrosomal microtubule nucleation and the recruitment of the PCM proteins for centrosome maturation in mitosis; centrosome maturation and bipolar spindle formation during mitosis | PMID 22184200; 24466316
- S1241 phosphorylation: ISSHMREsFLMSPES | process: cytoskeletal reorganization | note: important for spindle formation and centrosomal microtubule nucleation and the recruitment of the PCM proteins for centrosome maturation in mitosis; centrosome maturation and bipolar spindle formation during mitosis | PMID 22184200; 24466316

Protein: PCNT (pericentrin)
Protein type: Cell cycle regulation
UniProt: O95613
